# STEAP3
Organism: Homo sapiens
Identifier: Q658P3
Protein name: Metalloreductase STEAP3

Regulation collected from pathway and interaction resources:
1. MYC (Myc proto-oncogene protein) activates STEAP3 [SPIKE; PMID 17093053]
2. PKMYT1 (Membrane-associated tyrosine- and threonine-specific cdc2-inhibitory kinase) acts on STEAP3 [HPRD, Lit-BM-17, PhosphoPoint; PMID 12606722]
3. TP53 (Cellular tumor antigen p53) activates STEAP3 [SPIKE, Wang; PMID 18431400]
4. TP53 (Cellular tumor antigen p53) induces transcription of STEAP3 [ARACNe-GTEx, DoRothEA-reviews, GEREDB, KEGG, PAZAR, DoRothEA confidence A; PMID 19302216, 18431400]
5. AR (Androgen receptor) regulates transcription of STEAP3 [HTRIdb; PMID 20610535]
6. Binding partners, no direction known: STEAP3 [HINT, Lit-BM-17; PMID 18495927]

Intercellular roles and location: intracellular, transmembrane